Data on one enzyme class from the literature (BRENDA) (part 7 of 12)
Reaction: palmitoyl-CoA + L-carnitine = CoA + L-palmitoylcarnitine

Expression:
- down-regulated (a high fat diet with 15% fat can decrease the expression of the enzyme); Megalobrama amblycephala [Lu 2016]
- down-regulated (mitochondrial CPT1 proteins are targeted for inactivation by diverse oxidants or oxidative stress in human cells); Homo sapiens [Setoyama 2013]
- up-regulated (CPT I activity is the highest at 1-month old grass carp, nearly 2fold higher than that at hatching); Ctenopharyngodon idella [Hu 2015]
- up-regulated (Cpt1A mRNA expression dramatically increases and activity remains unchanged after fasting); Larimichthys crocea [Wang 2019]
- up-regulated (isoform CPT1C can be induced by hypoxia or glucose deprivation and is regulated by AMPKalpha); Mus musculus [Zaugg 2011]
- up-regulated (isoform CPT1C expression is frequently up-regulated in human lung tumors. CPT1C can be induced by hypoxia or glucose deprivation and is regulated by AMPKalpha); Homo sapiens [Zaugg 2011]
- up-regulated (mRNA expression significantly increases at 24 h post-feeding in liver and heart); Megalobrama amblycephala [Lu 2016]

Localisation:
- composition of the outer mitochondrial membrane is important for functionality and activity of CPT I; Rattus norvegicus [Colquhoun 2002]
- forward reaction by CPT I at outer mitochondrial membrane, transport of acylcarnitine through mitochondrial membrane, reverse reaction at inner face of inner membrane by CPT II, overview; Rattus norvegicus, Homo sapiens [De Vries 1997, Eaton 2001]
- liver isoform of carnitine palmitoyltransferase 1, L-CPT 1, is not targeted to the endoplasmic reticulum; Rattus norvegicus [Broadway 2003]
- transport mechanism for acylcaritine and carnitine through the mitochondrial inner membrane; Rattus norvegicus, Bos taurus [Halperin 1979, Hoppel 1982]
- chloroplast (inner envelope membrane with isoform CPT I on the outer, cytosolic side and isoform CPT II on the inner, stromal side of the membrane); Pisum sativum [Masterson 2000]
- cytosol; Bos taurus [Derrick 1986]
- cytosol (peroxisomal, liver); Bos taurus [Ramsay 1988]
- endoplasmic reticulum; Rattus norvegicus [Sierra 2008]
- inner mitochondrial membrane; Rattus norvegicus [Console 2014]
- membrane; Rattus norvegicus, Homo sapiens [Miyazawa 1983, Ramsay 1991]
- membrane (membrane-bound); Bos taurus [Fiol 1984]
- microsome; Rattus norvegicus [Broadway 2003, Sierra 2008]
- mitochondrial inner membrane; Rattus norvegicus, Homo sapiens [Woeltje 1990a, Ghadiminejad 1990, Yao 2008, Greenberg 2009]
- mitochondrial inner membrane (CPT2); Homo sapiens [Bonnefont 2004]
- mitochondrial inner membrane (enzyme from outer and from inner membrane have different properties); Rattus norvegicus [Murthy 1987, Murthy 1990a]
- mitochondrial inner membrane (enzyme is present on both sides of the inner membrane, not on the outer membrane); Rattus norvegicus, Bos taurus [Halperin 1979, Brosnan 1973]
- mitochondrial inner membrane (inner face of inner membrane); Cavia porcellus, Rattus norvegicus, Ovis aries [Brindle 1985b, Brady 1987, Bartlett 1984, Paulson 1984, Stephens 1983, Declercq 1987]
- mitochondrial inner membrane (outer face of inner membrane); Bos taurus, Rattus norvegicus [Derrick 1986, Hoppel 1982, Brady 1987, Bartlett 1984, Cook 1984]
- mitochondrial membrane; Mus musculus, Oncorhynchus mykiss [Aoi 2008, Morash 2008]
- mitochondrial outer membrane; Rattus norvegicus, Homo sapiens, Mus musculus [Kolodziej 1990, Ghadiminejad 1990, Jackson 2000, Kerner 2004, Bonnefont 2004, Kuhajda 2007, Wolfgang 2006, Zammit 2008, Wolfgang 2008, Greenberg 2009]
- mitochondrial outer membrane (CPT I is located in the outer membrane); Rattus norvegicus, Mus musculus, Sus scrofa [De Vries 1997, Brown 1997, Nicot 2001, Colquhoun 2002]
- mitochondrial outer membrane (CPT1); Homo sapiens [Bonnefont 2004]
- mitochondrial outer membrane (CPT1a); Rattus norvegicus [Stefanovic-Racic 2008]
- mitochondrial outer membrane (L-CPT I in outer membrane, native and recombinant in Saccharomyces cerevisiae); Rattus norvegicus [Prip-Buus 1998]
- mitochondrial outer membrane (enzyme from outer and from inner membrane have different properties); Rattus norvegicus [Murthy 1987, Murthy 1990a]
- mitochondrial outer membrane (of subsarcolemmal mitochondria, transmembrane enzyme); Homo sapiens [Bruce 2007]
- mitochondrion; Bos taurus, Rattus norvegicus, Valanga nigricornis, Ovis aries, Cavia porcellus, Mus musculus, Homo sapiens, Platyrrhini, Sus scrofa, Felis catus, Macrobrachium borellii, Ctenopharyngodon idella, Myxocyprinus asiaticus, Larimichthys crocea [Fiol 1984, Derrick 1986, Clarke 1981, Ramsay 1988, Ramsay 1987, Miyazawa 1983, Fiol 1988, Lee 1983, Brindle 1985a, Murthy 1987, Murthy 1990a, Halperin 1979, Hoppel 1982, Kolodziej 1990, Chung 1992, Kerner 1990, Ghadiminejad 1990, Gavino 1991, Woldegiorgis 1992, Murthy 1990b, Kashfi 1991, Brindle 1985b, Brady 1987, Bartlett 1984, Cook 1984]
- mitochondrion; further papers [Brosnan 1973, Paulson 1984, Pande 1986, Stephens 1983, McCormick 1983a, McCormick 1983b, Bergstrom 1980, Declercq 1987, Woeltje 1990b, Lund 1987, Woldegiorgis 1985, Singh 1995, Prip-Buus 1998, Colquhoun 2002, Bieber 1986, Dai 2003, Napal 2003, Morillas 2003, Bentebibel 2006, Tamaoki 2002, Shin 2006, Liu 2005, Lopez-Vinas 2007, Lyvers Peffer 2007, Lin 2005]
- mitochondrion; further papers [Ratheiser 1991, Sorokina 2007, Kuroda 2007, Yamazaki 2008, Matsuo 2010, Akkaoui 2009, Lavarias 2009, Bruce 2009, Sharma 2010, Hostetler 2011, Violante 2013a, Violante 2013b, Hu 2015, Setoyama 2013, Liu 2014, Wang 2019, Guan 2019]
- mitochondrion (2 isoforms of CPT I, L-CPT I and M-CPT I); Rattus norvegicus, Mus musculus, Homo sapiens, Mesocricetus auratus, Sus scrofa [Weis 1994, Brown 1997, Jackson 2000, Nicot 2001, McGarry 2000]
- mitochondrion (CPT I); Rattus norvegicus, Sus scrofa [Saggerson 1982, Kashfi 1994, De Vries 1997, Schmidt 1998]
- mitochondrion (CPT II); Rattus norvegicus [Woeltje 1990a, De Vries 1997]
- mitochondrion (mitochondrial outer membrane, enzyme is found in large molecular mass complexes that also contain long chain acyl-CoA synthetase and the voltage-dependent anion channel, with strong interaction between the three proteins); Rattus norvegicus [Lee 2011]
- mitochondrion (of newborn, 24-h old, fed or fasted, and 5-months-old pigs); Sus scrofa [Lin 2010]
- mitochondrion (outer membrane); Rattus norvegicus [Kerner 2004]
- mitochondrion (recombinant L-CPT I and M-CPT I in Pichia pastoris); Sus scrofa [Nicot 2001]
- mitoplast; Rattus norvegicus [Console 2014]
- nucleus; Rattus norvegicus [Miyazawa 1983]
- outer mitochondrial membrane; Tachysurus fulvidraco [Zheng 2013]
- peroxisome; Rattus norvegicus, Bos taurus, Gallus gallus [Sekas 1992, Ramsay 1988, Ishii 1985, Ishii 1987, Sadana 2007]

Enzyme: EC 2.3.1.21: carnitine O-palmitoyltransferase.

References:
[Fiol 1984] Fiol, C.J.; Bieber, L.L. Sigmoid kinetics of purified beef heart mitochondrial carnitine palmitoyltransferase. Effect of pH and malonyl-CoA (1984), J. Biol. Chem., 259, 13084-13088.
[Derrick 1986] Derrick, J.P.; Tubbs, P.K.; Ramsay, R.R. Purification and properties of an easily solubilized L-carnitine palmitoyltransferase from beef liver mitochondria (1986), Biochem. Soc. Trans., 14, 698.
[Sekas 1992] Sekas, G.; Paul, H.S. Inhibition of carnitine acyltransferase activities by bile acids in rat liver peroxisomes (1992), Biochim. Biophys. Acta, 1125, 396-402.
[Clarke 1981] Clarke, P.R.H.; Bieber, L.L. Isolation and purification of mitochondrial carnitine octanoyltransferase activities from beef heart (1981), J. Biol. Chem., 256, 9861-9868.
[Ramsay 1988] Ramsay, R.R. The soluble carnitine palmitoyltransferase from bovine liver. A comparison with the enzymes from peroxisomes and from the mitochondrial inner membrane (1988), Biochem. J., 249, 239-245.
[Ramsay 1987] Ramsay, R.R.; Derrick, J.P.; Friend, A.S.; Tubbs, P.K. Purification and properties of the soluble carnitine palmitoyltransferase from bovine liver mitochondria (1987), Biochem. J., 244, 271-278.
[Miyazawa 1983] Miyazawa, S.; Ozaka, H.; Osumi, T.; Hashiomoto, T. Purification and properties of carnitine octanoyltransferase and carnitine palmitoyltransferase from rat liver (1983), J. Biochem., 94, 529-542.
[Fiol 1988] Fiol, C.J.; Bieber, L.L. Effects of octylglucoside and Triton X-100 on the kinetics and specificity of carnitine palmitoyltransferase (1988), Lipids, 23, 120-125.
[Lee 1983] Lee, C.W.; Tan, C.H. Hexokinase and carnitine palmitoyltransferase activities in flight muscles of grashopper Valanga nigricornis (Burm.) (1983), Comp. Biochem. Physiol. B, 74, 791-792.
[Brindle 1985a] Brindle, N.P.J.; Zammit, V.A.; Pogson, C.I. Inhibition of sheep liver carnitine palmitoyltransferase by methylmalonyl-CoA (1985), Biochem. Soc. Trans., 13, 880-881.
[Ishii 1985] Ishii, S.; Ishii, H.; Suga, T. The presence of peroxisomal carnitine palmitoyltransferase in chick embryo liver (1985), J. Biochem., 98, 747-755.
[Murthy 1987] Murthy, M.S.R.; Pande, S.V. Some differences in the properties of carnitine palmitoyltransferase activities of the mitochondrial outer and inner membranes (1987), Biochem. J., 248, 727-733.
[Murthy 1990a] Murthy, M.S.R.; Pande, S.V. Characterization of a solubilized malonyl-CoA-sensitive carnitine palmitoyltransferase from the mitochondrial outer membrane as a protein distinct from the malonyl-CoA-insensitive carnitine palmitoyltransferase of the inner membrane (1990), Biochem. J., 268, 599-604.
[Halperin 1979] Halperin, M.L.; Pande, S.V. Fatty acyl group transport into mitochondria: carnitine palmitoyl transferases EC 2.3.1.23 and the carnitine-acylcarnitine translocase (1979), Methods Enzymol., 56, 368-378.
[Hoppel 1982] Hoppel, C.L. Carnitine and carnitine palmitoyltransferase in fatty acid oxidation and ketosis (1982), Fed. Proc., 41, 2853-2857.
[Kolodziej 1990] Kolodziej, M.P.; Zammit, V.A. Sensitivity of inhibition of rat liver mitochondrial outer-membrane carnitine palmitoyltransferase by malonyl-CoA to chemical- and temperature-induced changes in membrane fluidity (1990), Biochem. J., 272, 421-425.
[Ramsay 1991] Ramsay, R.R.; Mancinelli, G.; Arduini, A. Carnitine palmitoyltransferase in human erythrocyte membrane. Properties and malonyl-CoA sensitivity (1991), Biochem. J., 275, 685-688.
[Woeltje 1990a] Woeltje, K.F.; Esser, V.; Weis, B.C.; Sen, A.; Cox, W.F.; McPaul, M.J.; Slaughter, C.A.; Foster, D.W.; McGarry, J.D. Cloning, sequencing, and expression of a cDNA encoding rat liver mitochondrial carnitine palmitoyltransferase II (1990), J. Biol. Chem., 265, 10720-10725.
[Chung 1992] Chung, C.H.; Woldegiorgis, G.; Dai, G.; Shrago, E.; Bieber, L.L. Conferral of malonyl coenzyme A sensitivity to purified rat heart mitochondrial carnitine palmitoyltransferase (1992), Biochemistry, 31, 9777-9783.
[Kerner 1990] Kerner, J.; Bieber, L. Isolation of a malonyl-CoA-sensitive CPT/beta-oxidation enzyme complex from heart mitochondria (1990), Biochemistry, 29, 4326-4334.
[Ghadiminejad 1990] Ghadiminejad, I.; Saggerson, E.D. Carnitine palmitoyltransferase (CPT2) from liver mitochondrial inner membrane becomes inhibitable by malonyl-CoA if reconstituted with outer membrane malonyl-CoA binding protein (1990), FEBS Lett., 269, 406-408.
[Gavino 1991] Gavino, G.R.; Gavino, V.C. Rat liver outer mitochondrial carnitine palmitoyltransferase activity towards long-chain polyunsaturated fatty acids and their CoA esters (1991), Lipids, 26, 266-270.
[Woldegiorgis 1992] Woldegiorgis, G.; Fibich, B.; Contreras, L.; Shrago, E. Restoration of malonyl-CoA sensitivity of soluble rat liver mitochondria carnitine palmitoyltransferase by reconstitution with a partially purified malonyl-CoA binding protein (1992), Arch. Biochem. Biophys., 295, 348-351.
[Murthy 1990b] Murthy, M.S.R.; Ramsay, R.R.; Pande, S.V. Carnitine analogues and carnitine palmitoyltransferases (1990), Biochem. Soc. Trans., 18, 604-605.
[Ishii 1987] Ishii, S.; Ishii, H.; Watanabe, T.; Suga, T. Purification and properties of peroxisomal carnitine palmitoyltransferase in chick embryo liver (1987), Biochim. Biophys. Acta, 924, 530-542.
[Kashfi 1991] Kashfi, K.; Cook, G.A. Malonyl-CoA inhibits proteolysis of carnitine palmitoyltransferase (1991), Biochem. Biophys. Res. Commun., 178, 600-605.
[Brindle 1985b] Brindle, N.P.J.; Zammit, V.A.; Pogson, C.I. Regulation of carnitine palmitoyltransferase activity by malonyl-CoA in mitochondria from sheep liver, a tissue with a low capacity for fatty acid synthesis (1985), Biochem. J., 232, 177-182.
[Brady 1987] Brady, P.S.; Dunker, A.K.; Brady, L.J. Characterization of hepatic carnitine palmitoyltransferase. Use of bromoacyl derivatives and antibodies (1987), Biochem. J., 241, 751-757.
[Bartlett 1984] Bartlett, K.; Sherratt, H.S.A.; Turnbull, D.M. Inhibition of hepatic and skeletal muscle carnitine palmitoyltransferase I by 2[5(4-chlorophenyl)pentyl]-oxirane-2-carbonyl-CoA (1984), Biochem. Soc. Trans., 12, 688-689.
[Cook 1984] Cook, G.A. Differences in the sensitivity of carnitine palmitoyltransferase to inhibition by malonyl-CoA are due to differences in Ki values (1984), J. Biol. Chem., 259, 12030-12033.
[Brosnan 1973] Brosnan, J.T.; Kopec, B.; Fritz, I.B. The localization of carnitine palmitoyltransferase on the inner membrane of bovine liver mitochondria (1973), J. Biol. Chem., 248, 4075-4082.
[Paulson 1984] Paulson, D.J.; Ward, K.M.; Shug, A.L. Malonyl CoA inhibition of carnitine palmityltransferase in rat heart mitochondria (1984), FEBS Lett., 176, 381-384.
[Pande 1986] Pande, S.V.; Murthy, M.S.R.; Noel, H. Differential effects of phosphatidylcholine and cardiolipin on carnitine palmitoyltransferase activity (1986), Biochim. Biophys. Acta, 877, 223-230.
[Saggerson 1982] Saggerson, E.D.; Carpenter, C.A. Sensitivity of brown-adipose-tissue carnitine palmitoyltransferase to inhibition by malonyl-CoA (1982), Biochem. J., 204, 373-375.
[Stephens 1983] Stephens, T.W.; Cook, G.A.; Harris, R.A. Effect of pH on malonyl-CoA inhibition of carnitine palmitoyltransferase I (1983), Biochem. J., 212, 521-524.
[McCormick 1983a] McCormick, K.; Notar-Francesco, V.J. Importance of albumin binding in the assay for carnitine palmitoyltransferase (1983), Biochem. J., 216, 495-498.
[McCormick 1983b] McCormick, K.; Notar-Francesco, V.J.; Sriwatanakul, K. Inhibition by acetyl-CoA of hepatic carnitine acyltransferase and fatty acid oxidation (1983), Biochem. J., 216, 499-502.
[Bergstrom 1980] Bergstrom, J.D.; Reitz, R.C. Studies on carnitine palmitoyl transferase: the similar nature of CPTi (inner form) and CPTo (outer form) (1980), Arch. Biochem. Biophys., 204, 71-79.
[Declercq 1987] Declercq, P.E.; Falck, J.R.; Kuwajima, M.; Tyminski, H.; Foster, D.W.; McGarry, J.D. Characterization of the mitochondrial carnitine palmitoyltransferase enzyme system. I. Use of inhibitors (1987), J. Biol. Chem., 262, 9812-9821.
[Woeltje 1990b] Woeltje, K.F.; Esser, V.; Weis, B.C.; Cox, W.F.; Schroeder, J.G.; Liao, S.L.; Foster, D.W.; McGarry, J.D. Inter-tissue and inter-species characteristics of the mitochondrial carnitine palmitoyltransferase enzyme system (1990), J. Biol. Chem., 265, 10714-10719.
[Lund 1987] Lund, H. Carnitine palmitoyltransferase: characterization of a labile detergent-extracted malonyl-CoA-sensitive enzyme from rat liver mitochondria (1987), Biochim. Biophys. Acta, 918, 67-75.
[Woldegiorgis 1985] Woldegiorgis, G.; Bremer, J.; Shrago, E. Substrate inhibition of carnitine palmitoyltransferase by palmitoyl-CoA and activation by phospholipids and proteins (1985), Biochim. Biophys. Acta, 837, 135-140.
[Weis 1994] Weis, B.C.; Cowan, A.T.; Brown, N.; Foster, D.W.; McGarry, J.D. Use of a selective inhibitor of liver carnitine palmitoyltransferase I (CPT I) allows quantification of its contribution to total CPT I activity in rat heart. Evidence that the dominant cardiac CPT I isoform is identical to the skeletal muscle enzyme (1994), J. Biol. Chem., 269, 26443-26448.
[Kashfi 1994] Kashfi, K.; Mynatt, R.L.; Cook, G.A. Hepatic carnitine palmitoyltransferase-I has two independent inhibitory binding sites for regulation of fatty acid oxidation (1994), Biochim. Biophys. Acta, 1212, 245-252.
[Singh 1995] Singh, H.; Poulos, A. Substrate specificity of rat liver mitochondrial carnitine palmitoyl transferase I: evidence against alpha-oxidation of phytanic acid in rat liver mitochondria (1995), FEBS Lett., 359, 179-183.
[De Vries 1997] De Vries, Y.; Arvidson, D.N.; Waterham, H.R.; Cregg, J.M.; Woldegiorgis, G. Functional characterization of mitochondrial carnitine palmitoyltransferases I and II expressed in the yeast Pichia pastoris (1997), Biochemistry, 36, 5285-5292.
[Brown 1997] Brown, N.F.; Hill, J.K.; Esser, V.; Kirkland, J.L.; Corkey, B.E.; Foster, D.W.; McGarry, J.D. Mouse white adipocytes and 3T3-L1 cells display an anomalous pattern of carnitine palmitoyltransferase (CPT) I isoform expression during differentiation. Inter-tissue and inter-species expression of CPT I and CPT II enzymes (1997), Biochem. J., 327, 225-231.
[Schmidt 1998] Schmidt, I.; Herpin, P. Carnitine palmitoyltransferase I (CPT I) activity and its regulation by malonyl-CoA are modulated by age and cold exposure in skeletal muscle mitochondria from newborn pigs (1998), J. Nutr., 128, 886-893.
[Prip-Buus 1998] Prip-Buus, C.; Cohen, I.; Kohl, C.; Esser, V.; McGarry, J.D.; Girard, J. Topological and functional analysis of the rat liver carnitine palmitoyltransferase 1 expressed in Saccharomyces cerevisiae (1998), FEBS Lett., 429, 173-178.
[Jackson 2000] Jackson, V.N.; Cameron, J.M.; Fraser, F.; Zammit, V.A.; Price, N.T. Use of six chimeric proteins to investigate the role of intramolecular interactions in determining the kinetics of carnitine palmitoyltransferase I isoforms (2000), J. Biol. Chem., 275, 19560-19566.
[Masterson 2000] Masterson, C.; Wood, C. Carnitine palmitoyltransferases in pea leaf chloroplasts: partial purification, location, and properties (2000), Can. J. Bot., 78, 328-335.
[Eaton 2001] Eaton, S.; Fukumoto, K.; Paladio Duran, N.; Pierro, A.; Spitz, L.; Quant, P.A.; Bartlett, K. Carnitine palmitoyl transferase I and the control of myocardial beta-oxidation flux (2001), Biochem. Soc. Trans., 29, 245-250.
[Nicot 2001] Nicot, C.; Hegardt, F.G.; Woldegiorgis, G.; Haro, D.; Marrero, P.F. Pig liver carnitine palmitoyltransferase I, with low Km for carnitine and high sensitivity to malonyl-CoA inhibition, is a natural chimera of rat liver and muscle enzymes (2001), Biochemistry, 40, 2260-2266.
[Colquhoun 2002] Colquhoun, A. Gamma-linolenic acid alters the composition of mitochondrial membrane subfractions, decreases outer mitochondrial membrane binding of hexokinase and alters carnitine palmitoyltransferase I properties in the Walker 256 rat tumour (2002), Biochim. Biophys. Acta, 1583, 74-84.
[McGarry 2000] McGarry, J.D.; Brown, N.F. Reconstitution of purified, active and malonyl-CoA-sensitive rat liver carnitine palmitoyltransferase I: relationship between membrane environment and malonyl-CoA sensitivity (2000), Biochem. J., 349, 179-187.
[Bieber 1986] Bieber, L.L.; Fiol, C. Purification and assay of carnitine acyltransferases (1986), Methods Enzymol., 123, 276-284.
[Dai 2003] Dai, J.; Zhu, H.; Woldegiorgis, G. Leucine-764 near the extreme C-terminal end of carnitine palmitoyltransferase I is important for activity (2003), Biochem. Biophys. Res. Commun., 301, 758-763.
[Broadway 2003] Broadway, N.M.; Pease, R.J.; Birdsey, G.; Shayeghi, M.; Turner, N.A.; David Saggerson, E. The liver isoform of carnitine palmitoyltransferase 1 is not targeted to the endoplasmic reticulum (2003), Biochem. J., 370, 223-231.
[Napal 2003] Napal, L.; Dai, J.; Treber, M.; Haro, D.; Marrero, P.F.; Woldegiorgis, G. A single amino acid change (substitution of the conserved Glu-590 with alanine) in the C-terminal domain of rat liver carnitine palmitoyltransferase I increases its malonyl-CoA sensitivity close to that observed with the muscle isoform of the enzyme (2003), J. Biol. Chem., 278, 34084-34089.
[Morillas 2003] Morillas, M.; Gomez-Puertas, P.; Bentebibel, A.; Selles, E.; Casals, N.; Valencia, A.; Hegardt, F.G.; Asins, G.; Serra, D. Identification of conserved amino acid residues in rat liver carnitine palmitoyltransferase I critical for malonyl-CoA inhibition (2003), J. Biol. Chem., 278, 9058-9063.
[Kerner 2004] Kerner, J.; Distler, A.M.; Minkler, P.; Parland, W.; Peterman, S.M.; Hoppel, C.L. Phosphorylation of rat liver mitochondrial carnitine palmitoyltransferase-I: effect on the kinetic properties of the enzyme (2004), J. Biol. Chem., 279, 41104-41113.
[Bonnefont 2004] Bonnefont, J.P.; Djouadi, F.; Prip-Buus, C.; Gobin, S.; Munnich, A.; Bastin, J. Carnitine palmitoyltransferases 1 and 2: biochemical, molecular and medical aspects (2004), Mol. Aspects Med., 25, 495-520.
[Bruce 2007] Bruce, C.R.; Brolin, C.; Turner, N.; Cleasby, M.E.; van der Leij, F.R.; Cooney, G.J.; Kraegen, E.W. Overexpression of carnitine palmitoyltransferase I in skeletal muscle in vivo increases fatty acid oxidation and reduces triacylglycerol esterification (2007), Am. J. Physiol. Endocrinol. Metab., 292, E1231-E1237.
[Bentebibel 2006] Bentebibel, A.; Sebastian, D.; Herrero, L.; Lopez-Vinas, E.; Serra, D.; Asins, G.; Gomez-Puertas, P.; Hegardt, F.G. Novel effect of C75 on carnitine palmitoyltransferase I activity and palmitate oxidation (2006), Biochemistry, 45, 4339-4350.
[Tamaoki 2002] Tamaoki, Y.; Kimura, M.; Hasegawa, Y.; Iga, M.; Inoue, M.; Yamaguchi, S. A survey of Japanese patients with mitochondrial fatty acid beta-oxidation and related disorders as detected from 1985 to 2000 (2002), Brain Dev., 24, 675-680.
[Kuhajda 2007] Kuhajda, F.P.; Ronnett, G.V. Modulation of carnitine palmitoyltransferase-1 for the treatment of obesity (2007), Curr. Opin. Investig. Drugs, 8, 312-317.
[Shin 2006] Shin, E.S.; Cho, S.Y.; Lee, E.H.; Lee, S.J.; Chang, I.S.; Lee, T.R. Positive regulation of hepatic carnitine palmitoyl transferase 1A (CPT1A) activities by soy isoflavones and L-carnitine (2006), Eur. J. Nutr., 45, 159-164.
[Liu 2005] Liu, H.; Zheng, G.; Treber, M.; Dai, J.; Woldegiorgis, G. Cysteine-scanning mutagenesis of muscle carnitine palmitoyltransferase I reveals a single cysteine residue (Cys-305) is important for catalysis (2005), J. Biol. Chem., 280, 4524-4531.
[Lopez-Vinas 2007] Lopez-Vinas, E.; Bentebibel, A.; Gurunathan, C.; Morillas, M.; de Arriaga, D.; Serra, D.; Asins, G.; Hegardt, F.G.; Gomez-Puertas, P. Definition by functional and structural analysis of two malonyl-CoA sites in carnitine palmitoyltransferase 1A (2007), J. Biol. Chem., 282, 18212-18224.
[Lyvers Peffer 2007] Lyvers Peffer, P.; Lin, X.; Jacobi, S.K.; Gatlin, L.A.; Woodworth, J.; Odle, J. Ontogeny of carnitine palmitoyltransferase I activity, carnitine-Km, and mRNA abundance in pigs throughout growth and development (2007), J. Nutr., 137, 898-903.
[Lin 2005] Lin, X.; House, R.; Odle, J. Ontogeny and kinetics of carnitine palmitoyltransferase in liver and skeletal muscle of the domestic felid (Felis domestica) (2005), J. Nutr. Biochem., 16, 331-338.
[Ratheiser 1991] Ratheiser, K.; Schneeweiss, B.; Waldhaeusl, W.; Fasching, P.; Korn, A Nowotny, P.; Rohac, M.; Wolf, H.P.O.: Inhibition by etomoxir of carnitine palmitoyltransferase I reduces hepatic glucose production and plasma lipids in non-insulin-dependent diabetes mellitus (1991), Metabolism, 40, 1185-1190.
[Wolfgang 2006] Wolfgang, M.J.; Kurama, T.; Dai, Y.; Suwa, A.; Asaumi, M.; Matsumoto, S.; Cha, S.H.; Shimokawa, T.; Lane, M.D. The brain-specific carnitine palmitoyltransferase-1c regulates energy homeostasis (2006), Proc. Natl. Acad. Sci. USA, 103, 7282-7287.
[Stefanovic-Racic 2008] Stefanovic-Racic, M.; Perdomo, G.; Mantell, B.S.; Sipula, I.J.; Brown, N.F.; ODoherty, R.M. A moderate increase in carnitine palmitoyltransferase 1a activity is sufficient to substantially reduce hepatic triglyceride levels (2008), Am. J. Physiol. Endocrinol. Metab., 294, E969-E977.
[Aoi 2008] Aoi, W.; Naito, Y.; Takanami, Y.; Ishii, T.; Kawai, Y.; Akagiri, S.; Kato, Y.; Osawa, T.; Yoshikawa, T. Astaxanthin improves muscle lipid metabolism in exercise via inhibitory effect of oxidative CPT I modification (2008), Biochem. Biophys. Res. Commun., 366, 892-897.
[Morash 2008] Morash, A.J.; Kajimura, M.; McClelland, G.B. Intertissue regulation of carnitine palmitoyltransferase I (CPTI): mitochondrial membrane properties and gene expression in rainbow trout (Oncorhynchus mykiss) (2008), Biochim. Biophys. Acta, 1778, 1382-1389.
[Sorokina 2007] Sorokina, N.; ODonnell, J.M.; McKinney, R.D.; Pound, K.M.; Woldegiorgis, G.; LaNoue, K.F.; Ballal, K.; Taegtmeyer, H.; Buttrick, P.M.; Lewandowski, E.D. Recruitment of compensatory pathways to sustain oxidative flux with reduced carnitine palmitoyltransferase I activity characterizes inefficiency in energy metabolism in hypertrophied hearts (2007), Circulation, 115, 2033-2041.
[Sierra 2008] Sierra, A.Y.; Gratacos, E.; Carrasco, P.; Clotet, J.; Urena, J.; Serra, D.; Asins, G.; Hegardt, F.G.; Casals, N. CPT1c is localized in endoplasmic reticulum of neurons and has carnitine palmitoyltransferase activity (2008), J. Biol. Chem., 283, 6878-6885.
[Kuroda 2007] Kuroda, T.; Hirota, H.; Fujio, Y.; Sugiyama, S.; Masaki, M.; Hiramoto, Y.; Shioyama, W.; Okamoto, K.; Hori, M.; Yamauchi-Takihara, K. Carbacyclin induces carnitine palmitoyltransferase-1 in cardiomyocytes via peroxisome proliferator-activated receptor (PPAR) delta independent of the IP receptor signaling pathway (2007), J. Mol. Cell. Cardiol., 43, 54-62.
[Sadana 2007] Sadana, P.; Zhang, Y.; Song, S.; Cook, G.A.; Elam, M.B.; Park, E.A. Regulation of carnitine palmitoyltransferase I (CPT-Ialpha) gene expression by the peroxisome proliferator activated receptor gamma coactivator (PGC-1) isoforms (2007), Mol. Cell. Endocrinol., 267, 6-16.
[Yamazaki 2008] Yamazaki, N.; Matsuo, T.; Kurata, M.; Suzuki, M.; Fujiwaki, T.; Yamaguchi, S.; Terada, H.; Shinohara, Y. Substitutions of three amino acids in human heart/muscle type carnitine palmitoyltransferase I caused by single nucleotide polymorphisms (2008), Biochem. Genet., 46, 54-63.
[Matsuo 2010] Matsuo, T.; Yamamoto, A.; Yamamoto, T.; Otsuki, K.; Yamazaki, N.; Kataoka, M.; Terada, H.; Shinohara, Y. Replacement of C305 in Heart/Muscle-Type Isozyme of Human Carnitine Palmitoyltransferase I with Aspartic Acid and Other Amino Acids (2010), Biochem. Genet., 48, 193-201.
[Akkaoui 2009] Akkaoui, M.; Cohen, I.; Esnous, C.; Lenoir, V.; Sournac, M.; Girard, J.; Prip-Buus, C. Modulation of the hepatic malonyl-CoA-carnitine palmitoyltransferase 1A partnership creates a metabolic switch allowing oxidation of de novo fatty acids (2009), Biochem. J., 420, 429-438.
[Lavarias 2009] Lavarias, S.; Pasquevich, M.Y.; Dreon, M.S.; Heras, H. Partial characterization of a malonyl-CoA-sensitive carnitine O-palmitoyltransferase I from Macrobrachium borellii (Crustacea: Palaemonidae) (2009), Comp. Biochem. Physiol. B, 152, 364-369.
[Bruce 2009] Bruce, C.R.; Hoy, A.J.; Turner, N.; Watt, M.J.; Allen, T.L.; Carpenter, K.; Cooney, G.J.; Febbraio, M.A.; Kraegen, E.W. Overexpression of carnitine palmitoyltransferase-1 in skeletal muscle is sufficient to enhance fatty acid oxidation and improve high-fat diet-induced insulin resistance (2009), Diabetes, 58, 550-558.
[Yao 2008] Yao, D.; Mizuguchi, H.; Yamaguchi, M.; Yamada, H.; Chida, J.; Shikata, K.; Kido, H. Thermal instability of compound variants of carnitine palmitoyltransferase II and impaired mitochondrial fuel utilization in influenza-associated encephalopathy (2008), Hum. Mutat., 29, 718-727.
[Zammit 2008] Zammit, V. Carnitine palmitoyltransferase 1: central to cell function (2008), IUBMB Life, 60, 347-354.
[Wolfgang 2008] Wolfgang, M.J.; Cha, S.H.; Millington, D.S.; Cline, G.; Shulman, G.I.; Suwa, A.; Asaumi, M.; Kurama, T.; Shimokawa, T.; Lane, M.D. Brain-specific carnitine palmitoyl-transferase-1c: role in CNS fatty acid metabolism, food intake, and body weight (2008), J. Neurochem., 105, 1550-1559.
[Sharma 2010] Sharma, V.; Abraham, T.; So, A.; Allard, M.; McNeill, J. Functional effects of protein kinases and peroxynitrite on cardiac carnitine palmitoyltransferase-1 in isolated mitochondria (2010), Mol. Cell. Biochem., 337, 223-237.
[Greenberg 2009] Greenberg, C.R.; Dilling, L.A.; Thompson, G.R.; Seargeant, L.E.; Haworth, J.C.; Phillips, S.; Chan, A.; Vallance, H.D.; Waters, P.J.; Sinclair, G.; Lillquist, Y.; Wanders, R.J.; Olpin, S.E. The paradox of the carnitine palmitoyltransferase type Ia P479L variant in Canadian Aboriginal populations (2009), Mol. Genet. Metab., 96, 201-207.
[Lin 2010] Lin, X.; Shim, K.; Odle, J. Carnitine palmitoyltransferase I control of acetogenesis, the major pathway of fatty acid {beta}-oxidation in liver of neonatal swine (2010), Am. J. Physiol. Regul. Integr. Comp. Physiol., 298, R1435-R1443.
[Zaugg 2011] Zaugg, K.; Yao, Y.; Reilly, P.T.; Kannan, K.; Kiarash, R.; Mason, J.; Huang, P.; Sawyer, S.K.; Fuerth, B.; Faubert, B.; Kalliomaeki, T.; Elia, A.; Luo, X.; Nadeem, V.; Bungard, D.; Yalavarthi, S.; Growney, J.D.; Wakeham, A.; Moolani, Y.; Silvester, J.; Ten, A.Y.; Bakker, W.; Tsuchihara, K.; Berger, S.L.; H, H.i. Carnitine palmitoyltransferase 1C promotes cell survival and tumor growth under conditions of metabolic stress (2011), Genes Dev., 25, 1041-1051.
[Lee 2011] Lee, K.; Kerner, J.; Hoppel, C.L. Mitochondrial carnitine palmitoyltransferase 1a (CPT1a) is part of an outer membrane fatty acid transfer complex (2011), J. Biol. Chem., 286, 25655-25662.
[Hostetler 2011] Hostetler, H.A.; Lupas, D.; Tan, Y.; Dai, J.; Kelzer, M.S.; Martin, G.G.; Woldegiorgis, G.; Kier, A.B.; Schroeder, F. Acyl-CoA binding proteins interact with the acyl-CoA binding domain of mitochondrial carnitine palmitoyl transferase I (2011), Mol. Cell. Biochem., 355, 135-148.
[Violante 2013a] Violante, S.; Ijlst, L.; Ruiter, J.; Koster, J.; van Lenthe, H.; Duran, M.; de Almeida, I.T.; Wanders, R.J.; Houten, S.M.; Ventura, F.V. Substrate specificity of human carnitine acetyltransferase: Implications for fatty acid and branched-chain amino acid metabolism (2013), Biochim. Biophys. Acta, 1832, 773-779.
[Lu 2016] Lu, K.L.; Zhang, D.D.; Wang, L.N.; Xu, W.N.; Liu, W.B. Molecular characterization of carnitine palmitoyltransferase IA in Megalobrama amblycephala and effects on its expression of feeding status and dietary lipid and berberine (2016), Comp. Biochem. Physiol. B, 191, 20-25.
[Violante 2013b] Violante, S.; Ijlst, L.; Te Brinke, H.; Tavares de Almeida, I.; Wanders, R.J.; Ventura, F.V.; Houten, S.M. Carnitine palmitoyltransferase 2 and carnitine/acylcarnitine translocase are involved in the mitochondrial synthesis and export of acylcarnitines (2013), FASEB J., 27, 2039-2044.
[Hu 2015] Hu, W.; Luo, Z.; Mai, K.S.; Liu, C.X.; Zheng, J.L. Ontogeny and kinetics of carnitine palmitoyltransferase I in hepatopancreas and skeletal muscle of grass carp (Ctenopharyngodon idella) (2015), Fish Physiol. Biochem., 41, 1393-1401.
[Setoyama 2013] Setoyama, D.; Fujimura, Y.; Miura, D. Metabolomics reveals that carnitine palmitoyltransferase-1 is a novel target for oxidative inactivation in human cells (2013), Genes Cells, 18, 1107-1119.
[Zheng 2013] Zheng, J.; Luo, Z.; Zhu, Q.; Chen, Q.; Gong, Y. Molecular characterization, Tissue distribution and kinetic analysis of carnitine palmitoyltransferase I in juvenile yellow catfish Pelteobagrus fulvidraco (2013), Genomics, 101, 195-203.
[Liu 2014] Liu, C.X.; Luo, Z.; Hu, W.; Tan, X.Y.; Zheng, J.L.; Chen, Q.L.; Zhu, Q.L. Kinetics of carnitine palmitoyltransferase I (CPT I) in Chinese sucker (Myxocyprinus asiaticus) change with its development (2014), Lipids, 49, 173-181.
[Console 2014] Console, L.; Giangregorio, N.; Indiveri, C.; Tonazzi, A. Carnitine/acylcarnitine translocase and carnitine palmitoyltransferase 2 form a complex in the inner mitochondrial membrane (2014), Mol. Cell. Biochem., 394, 307-314.
[Wang 2019] Wang, C.C.; Si, L.F.; Li, W.Y.; Zheng, J.L. A functional gene encoding carnitine palmitoyltransferase 1 and its transcriptional and kinetic regulation during fasting in large yellow croaker (2019), Comp. Biochem. Physiol. B, 231, 26-33 .
[Guan 2019] Guan, L.; Chen, Y.; Wang, Y.; Zhang, H.; Fan, S.; Gao, Y.; Jiao, T.; Fu, K.; Sun, J.; Yu, A.; Huang, M.; Bi, H. Effects of carnitine palmitoyltransferases on cancer cellular senescence (2019), J. Cell. Physiol., 234, 1707-1719 .